Curated chemical-gene interactions, Comparative Toxicogenomics Database
Organism: Mus musculus

The compound results in increased expression of protein:
- Nlrp3, Nlrp6, Tnf (PMID 32081641)

Interactions in context:
- the compound promotes the reaction [Phytochemicals results in increased expression of CCL2 protein] (PMID 32081641)
- the compound inhibits the reaction [Phytochemicals results in increased expression of IL10 protein] (PMID 32081641)
- the compound promotes the reaction [Phytochemicals results in increased expression of IL6 protein] (PMID 32081641)
- the compound promotes the reaction [Phytochemicals results in increased expression of TNF protein] (PMID 32081641)

Effects on cell and tissue processes:
- the compound results in increased negative regulation of apoptotic process, in Thymus Gland (PMID 32081641)
- the compound results in increased negative regulation of T cell activation, in Spleen (PMID 32081641)
- the compound inhibits the reaction [Phytochemicals results in increased positive regulation of T cell activation], in Blood (PMID 32081641)
- the compound inhibits the reaction [Phytochemicals results in increased positive regulation of T cell activation], in Spleen (PMID 32081641)
- the compound results in decreased protein O-linked glycosylation, in Tissues (PMID 32081641)
- the compound results in increased response to lectin, in Tissues (PMID 32081641)

Compound: benzyl-alpha-N-acetylgalactosamine (MeSH C080739)
